Tyrosine metabolism in Geobacillus icigianus
Subsystem of Kulyashov2020 - Genome-Scale Metabolic Model for Geobacillus icigianus (BioModels BIOMD0000001091), a genome-scale metabolic model of Geobacillus icigianus. It holds 12 reactions and 26 genes.
The model assigns no subsystems; reactions are grouped by the KEGG pathway of their KEGG reaction, so a group may be only a fragment of its pathway.

reaction | equation | compartment | EC | gene rule | PMID
3-Maleylpyruvate cis-trans-isomerase | Maleylpyruvate <=> 3-Fumarylpyruvate | cytosol | 5.2.1.2, 5.2.1.4 | KFX30916.1 and KFX33963.1 | -
rxn01920 | Gentisate + H2O2 + H+ <=> Gentisate aldehyde + H2O + O2 | cytosol | 1.2.3.1 | KFX35663.1 | -
S-Adenosyl-L-methionine:tyramine N-methyltransferase | S-Adenosyl-L-methionine + Tyramine <=> S-Adenosyl-homocysteine + N-Methyltyramine + H+ | cytosol | 2.1.1.27 | EP10_11160 | -
3-Hydroxyphenylacetate,NADH:oxygen oxidoreductase (3-hydroxylating) | 3-Hydroxyphenylacetate + H+ + NADH + O2 => Homoprotocatechuate + H2O + NAD | cytosol | 1.14.13.3, 1.14.14.9 | KFX35440.1 and EP10_04090 and EP10_10055 | -
3,4-Dihydroxyphenylacetate:oxygen 2,3-oxidoreductase (decyclizing) | Homoprotocatechuate + O2 => 5-Carboxymethyl-2-hydroxymuconic semialdehyde + H+ | cytosol | 1.13.11.15 | (KFX33156.1 and EP10_10050) or (KFX33156.1 and EP10_10050) | -
5-carboxymethyl-2-hydroxymuconic-semialdehyde:NAD+ oxidoreductase | 5-Carboxymethyl-2-hydroxymuconic semialdehyde + H2O + NAD => 5-Carboxymethyl-2-hydroxymuconate + 2 H+ + NADH | cytosol | 1.2.1.60, 1.1.1.312, 1.2.1.45 | EP10_10025 | -
5-Carboxymethyl-2-hydroxymuconate delta2,delta4-2-oxo,delta3-isomerase | 5-Carboxymethyl-2-hydroxymuconate <=> 5-Carboxy-2-oxohept-3-enedioate | cytosol | 5.3.3.10 | EP10_10030 | -
5-oxopent-3-ene-1,2,5-tricarboxylate carboxy-lyase | 5-Carboxy-2-oxohept-3-enedioate + H+ => 2-Hydroxyhepta-2,4-dienedioate + CO2 | cytosol | 4.1.1.68 | EP10_10035 and EP10_10040 | -
R04134 | 2-Hydroxyhepta-2,4-dienedioate => 2-Oxohept-3-enedioate | cytosol | 5.3.3.- | KFX33153.1 and EP10_10035 and EP10_10040 | -
L-tyrosine:2-oxoglutarate aminotransferase | 2-Oxoglutarate + L-Tyrosine <=> p-hydroxyphenylpyruvate + L-Glutamate | cytosol | 2.6.1.9, 2.6.1.1, 2.6.1.57, 2.6.1.5 | (KFX34161.1 and EP10_07505) or (KFX32681.1 and EP10_12380) | -
4-hydroxyphenylacetate,NADH:oxygen oxidoreductase (3-hydroxylating) | 4-Hydroxyphenylacetate + H+ + NADH + O2 => Homoprotocatechuate + H2O + NAD | cytosol | 1.14.13.3, 1.14.14.9 | KFX35440.1 and EP10_04090 and EP10_10055 | -
3,4-dihydroxyphenylethyleneglycol:NAD+ oxidoreductase | 3,4-Dihydroxyphenylethyleneglycol + NAD <=> 3,4-Dihydroxymandelaldehyde + H+ + NADH | cytosol | 1.1.1.1 | KFX34733.1 and KFX34691.1 and KFX31005.1 and KFX31594.1 and EP10_06275 and EP10_06035 and KFX36073.1 and EP10_18160 | -

Genes: KFX33153.1, EP10_10035, EP10_10040, EP10_10030, KFX30916.1, KFX33963.1, KFX35663.1, EP10_11160, KFX33156.1, EP10_10050, EP10_10025, KFX35440.1, EP10_04090, EP10_10055, KFX34161.1, EP10_07505, KFX32681.1, EP10_12380, KFX34733.1, KFX34691.1, KFX31005.1, KFX31594.1, EP10_06275, EP10_06035, KFX36073.1, EP10_18160